# BRCA1-BARD1-BACH1-DNA damage complex II

Organism: Homo sapiens

## Subunits
Transcription regulator protein BACH1 (BACH1, UniProt O14867). Transcriptional regulator that acts as repressor or activator. Binds, in vitro, to NF-E2 binding sites. Play important roles in coordinating transcription activation and repression by MAFK.
BRCA1-associated RING domain protein 1 (BARD1, UniProt Q99728), EC 6.3.2.-. Probable E3 ubiquitin-protein ligase. The BRCA1-BARD1 heterodimer specifically mediates the formation of 'Lys-6'-linked polyubiquitin chains and coordinates a diverse range of cellular pathways such as DNA damage repair, ubiquitination and transcriptional regulation to maintain genomic stability. Plays a central role in the control of the cell cycle in response to DNA damage. Acts by mediating ubiquitin E3 ligase activity that is required for its tumor suppressor function. Also forms a heterodimer with CSTF1/CSTF-50 to modulate mRNA processing and RNAP II stability by inhibiting pre-mRNA 3' cleavage.
Breast cancer type 1 susceptibility protein (BRCA1, UniProt P38398), EC 6.3.2.-. E3 ubiquitin-protein ligase that specifically mediates the formation of 'Lys-6'-linked polyubiquitin chains and plays a central role in DNA repair by facilitating cellular responses to DNA damage. It is unclear whether it also mediates the formation of other types of polyubiquitin chains. The E3 ubiquitin-protein ligase activity is required for its tumor suppressor function. The BRCA1-BARD1 heterodimer coordinates a diverse range of cellular pathways such as DNA damage repair, ubiquitination and transcriptional regulation to maintain genomic stability. Regulates centrosomal microtubule nucleation. Required for normal cell cycle progression from G2 to mitosis. Required for appropriate cell cycle arrests after ionizing irradiation in both the S-phase and the G2 phase of the cell cycle. Involved in transcriptional regulation of P21 in response to DNA damage. Required for FANCD2 targeting to sites of DNA damage. May function as a transcriptional regulator. Inhibits lipid synthesis by binding to inactive phosphorylated ACACA and preventing its dephosphorylation. Contributes to homologous recombination repair (HRR) via its direct interaction with PALB2, fine-tunes recombinational repair partly through its modulatory role in the PALB2-dependent loading of BRCA2-RAD51 repair machinery at DNA breaks. Component of the BRCA1-RBBP8 complex which regulates CHEK1 activation and controls cell cycle G2/M checkpoints on DNA damage via BRCA1-mediated ubiquitination of RBBP8.
Double-strand break repair protein MRE11A (MRE11A, UniProt P49959). Component of the MRN complex, which plays a central role in double-strand break (DSB) repair, DNA recombination, maintenance of telomere integrity and meiosis. The complex possesses single-strand endonuclease activity and double-strand- specific 3'-5' exonuclease activity, which are provided by MRE11A. RAD50 may be required to bind DNA ends and hold them in close proximity. This could facilitate searches for short or long regions of sequence homology in the recombining DNA templates, and may also stimulate the activity of DNA ligases and/or restrict the nuclease activity of MRE11A to prevent nucleolytic degradation past a given point. The complex may also be required for DNA damage signaling via activation of the ATM kinase. In telomeres the MRN complex may modulate t-loop formation
Nibrin (NBN, UniProt O60934). Component of the MRE11-RAD50-NBN (MRN complex) which plays a critical role in the cellular response to DNA damage and the maintenance of chromosome integrity. The complex is involved in double-strand break (DSB) repair, DNA recombination, maintenance of telomere integrity, cell cycle checkpoint control and meiosis. The complex possesses single-strand endonuclease activity and double-strand-specific 3'-5' exonuclease activity, which are provided by MRE11A. RAD50 may be required to bind DNA ends and hold them in close proximity. NBN modulate the DNA damage signal sensing by recruiting PI3/PI4-kinase family members ATM, ATR, and probably DNA-PKcs to the DNA damage sites and activating their functions. It can also recruit MRE11 and RAD50 to the proximity of DSBs by an interaction with the histone H2AX. NBN also functions in telomere length maintenance by generating the 3' overhang which serves as a primer for telomerase dependent telomere elongation. NBN is a major player in the control of intra-S-phase checkpoint and there is some evidence that NBN is involved in G1 and G2 checkpoints. The roles of NBS1/MRN encompass DNA damage sensor, signal transducer, and effector, which enable cells to maintain DNA integrity and genomic stability. Forms a complex with RBBP8 to link DNA double-strand break sensing to resection. Enhances AKT1 phosphorylation possibly by association with the mTORC2 complex.
DNA repair protein RAD50 (RAD50, UniProt Q92878), EC 3.6.-.-. Component of the MRN complex, which plays a central role in double-strand break (DSB) repair, DNA recombination, maintenance of telomere integrity and meiosis. The complex possesses single-strand endonuclease activity and double-strand-specific 3'-5' exonuclease activity, which are provided by MRE11A. RAD50 may be required to bind DNA ends and hold them in close proximity. This could facilitate searches for short or long regions of sequence homology in the recombining DNA templates, and may also stimulate the activity of DNA ligases and/or restrict the nuclease activity of MRE11A to prevent nucleolytic degradation past a given point. The complex may also be required for DNA damage signaling via activation of the ATM kinase. In telomeres the MRN complex may modulate t-loop formation.
DNA endonuclease RBBP8 (RBBP8, UniProt Q99708), EC 3.1.-.-. Endonuclease that cooperates with the MRE11-RAD50-NBN (MRN) complex in processing meiotic and mitotic double-strand breaks (DSBs) by ensuring both resection and intrachromosomal association of the broken ends. Functions downstream of the MRN complex and ATM, promotes ATR activation and its recruitment to DSBs in the S/G2 phase facilitating the generation of ssDNA. Component of the BRCA1-RBBP8 complex that regulates CHEK1 activation and controls cell cycle G2/M checkpoints on DNA damage. Promotes microhomology-mediated alternative end joining (A-NHEJ) during class-switch recombination and plays an essential role in chromosomal translocations.
DNA topoisomerase 2-binding protein 1 (TOPBP1, UniProt Q92547). Required for DNA replication. Plays a role in the rescue of stalled replication forks and checkpoint control. Binds double-stranded DNA breaks and nicks as well as single-stranded DNA. Recruits the SWI/SNF chromatin remodeling complex to E2F1-responsive promoters. Down-regulates E2F1 activity and inhibits E2F1-dependent apoptosis during G1/S transition and after DNA damage. Induces a large increase in the kinase activity of ATR.